# Isothebaine
KEGG compound C09550

Properties:
* Formula: C19H21NO3
* Exact mass: 311.1521
* Mol weight: 311.37

Classification:
* Phytochemical compounds > Alkaloids > Alkaloids derived from tyrosine > Isoquinoline alkaloids

Cross-references:
* CAS: 568-21-8
* PubChem: 11741
* ChEBI: 6066
* KNApSAcK: C00001873
* NIKKAJI: J6.527G
